Reaction: D-Threonine amide (MNXM167586) + H2O (WATER) = D-threonine (MNXM2514) + NH4(+) (MNXM729302)
Not balanced or not checked.
Compounds:
- D-Threonine amide (MNXM167586; sabiorkM:27011)
- H2O (WATER; mnx:WATER), H2O, charge 0, SMILES [H]O[H]
- D-threonine (MNXM2514; chebi:57757), C4H9NO3, charge 0, SMILES C[C@H](O)[C@@H]([NH3+])C(=O)[O-]
- NH4(+) (MNXM729302; chebi:28938), H4N, charge 1, SMILES [H][N+]([H])([H])[H]

The same reaction in each source database:
- SABIO-RK: H2O + D-Threonine amide = NH3 + D-Threonine

Names: D-stereospecific aminopeptidase
EC numbers: 3.4.11.19 (D-stereospecific aminopeptidase)
Source identifiers: SABIO-RK 11808
MetaNetX MNXR130809
